MNXR111420: R07835

Reaction: hydrogencarbonate (MNXM1094693) + benzoate (MNXM217) = terephthalate (MNXM2734) + H2O (WATER)
Mass and charge balanced.

The same reaction in each source database:
- KEGG R07835: Terephthalate + H2O <=> Benzoate + Carbonic acid
- ModelSEED rxn07626: H2O + Terephthalate = Benzoate + H2CO3
- ModelSEED rxn11689 (R07835): H2O + Terephthalate = Benzoate + H2CO3
- ModelSEED rxn33225 (rxn964_m): H2O + Terephthalate = Benzoate + H2CO3
- ModelSEED rxn33311 (rxn964_p): H2O + Terephthalate = Benzoate + H2CO3
